Text mining of the figure suggests these Homo sapiens genes: ELK1, MYC, MAX, PTBP1, SRSF1, HNRNPA1, MDM2, CCND1

Caption: MYC splicing connections in cancer. As described in the text, MYC acts as master regulator by controlling the expression of splicing factors hnRNP A1, A2, PTBP1, and SRSF1, which promote changes that favor the growth of cancer cells and provide positive feedback loops that further stimulate MYC expression. The KRAS–MAPK pathway, which is relevant to colorectal cancer (KRAS and BRAF mutations) and melanomas (BRAF mutations), converges on the MYC-mediated splicing program through ELK1, which stimulates MYC expression, and Sam68, which improves the production of SRSF1 through alternative splicing. Red arrows are used to indicate impact on alternative splicing.
Paper: Defective control of pre–messenger RNA splicing in human disease. Benoit Chabot, et al. J Cell Biol. 2016 Jan 4;212(1):13-27. PMC4700483, Figure 5
Pathway figure: MYC splicing connections in cancer
